melanosome organization enabled by hps4 Drer
Organism: Danio rerio
Type: Gene Ontology causal activity model
Gene products: hps1, hps4

Activities:
1. activity of hps4 [mutant phenotype: PMID 40140412]
   is causally upstream of or within melanosome organization [mutant phenotype: PMID 40140412]

2. activity of hps1 [mutant phenotype: PMID 40140412]
   is causally upstream of or within melanosome organization [mutant phenotype: PMID 40140412]